Bexarotene
Homo sapiens, Comparative Toxicogenomics Database, MeSH D000077610

Bexarotene results in increased expression of mRNA:
- ADD3, ADIRF, AKR1C1, AKR1C3, ARL6IP5, CTSH, CYP26A1, DDIT4, DEPP1, DHRS3, DKK1, GPM6B, ID1, IGFBP6, IL15, ITGB6, ITM2A, ITPR1, KRT15, LOXL2, MAF, MLLT11, PLAT, PLOD2, PNRC1, RARB, S100A9, SCD, SMAD5, SPARC, TGM2, TM4SF1, TSC22D3, VAMP8 (PMID 17178900)
- KLF9, SHH (PMID 26096596)
- NR0B2, SREBF1 (PMID 32123961)
- APOA2 (PMID 8668150)
- CYP2B6 (PMID 31312845)
- HSD11B2 (PMID 31927052)

Bexarotene results in decreased expression of mRNA:
- ADRB2, AMOTL2, ASNS, BNIP2, CCN1, CEBPG, MT-CO2, CTH, CYCS, DUSP1, DUSP5, EGR3, EIF1, EPHA2, GARS1, HERPUD1, IER2, KLF10, KRT17, MAFF, MMP1, MTHFD2, ODC1, PER2, PLAUR, PNO1, SIAH2, SLC7A1, SLC7A5, SRSF2, UAP1, XBP1 (PMID 17178900)
- IVL, KRT14, KRT5, TGM1 (PMID 8853895)
- NR1H3 (PMID 32123961)

Bexarotene results in decreased expression of protein:
- BIRC5, CCNB1, CDK1 (PMID 19067706)
- MT-CO2, KRT17 (PMID 17178900)
- IL4 (PMID 15781672)

Bexarotene results in increased expression of protein:
- CDKN1A, TP73 (PMID 19067706)
- ID1, IGFBP6 (PMID 17178900)

Bexarotene binds to protein:
- RXRA, RXRB, RXRG (PMID 23843199)

Bexarotene results in increased activity of protein:
- ATM (PMID 19067706)

Bexarotene results in decreased phosphorylation of protein:
- RB1 (PMID 16273314)

Interactions in context:
- [Bexarotene co-treated with [Ascorbic Acid co-treated with beta-glycerophosphoric acid co-treated with Dexamethasone co-treated with INS protein]] results in increased expression of ABCA1 protein (PMID 25932594)
- RXRA promotes the reaction [Bexarotene results in increased expression of APOA2 mRNA] (PMID 8668150)
- Bexarotene binds to and results in decreased activity of AR protein (PMID 25752796)
- Bexarotene results in increased expression of and results in increased activity of BAX protein (PMID 19067706)
- Bexarotene inhibits the reaction [[Ascorbic Acid co-treated with beta-glycerophosphoric acid co-treated with Dexamethasone co-treated with INS protein] results in increased expression of BGLAP mRNA] (PMID 25932594)
- RXRA protein affects the reaction [Bexarotene results in increased expression of CYP2B6 mRNA] (PMID 31312845)
- Bexarotene inhibits the reaction [[Ascorbic Acid co-treated with beta-glycerophosphoric acid co-treated with Dexamethasone co-treated with INS protein] results in increased expression of DMP1 mRNA] (PMID 25932594)
- Bexarotene binds to and results in decreased activity of ESR2 protein (PMID 25752796)
- [Bexarotene co-treated with GW 3965] results in increased expression of FASN mRNA (PMID 32123961)
- [Bexarotene co-treated with paxilline] results in increased expression of FASN mRNA (PMID 32123961)
- [Bexarotene co-treated with T0901317] results in increased expression of FASN mRNA (PMID 32123961)
- Bexarotene results in increased expression of and results in increased activity of HSD11B2 protein (PMID 31927052)
- Cycloheximide promotes the reaction [Bexarotene results in increased expression of HSD11B2 mRNA] (PMID 31927052)
- Dactinomycin inhibits the reaction [Bexarotene results in increased expression of HSD11B2 mRNA] (PMID 31927052)
- LG 100754 inhibits the reaction [Bexarotene results in increased activity of HSD11B2 protein] (PMID 31927052)
- RXRA protein affects the reaction [Bexarotene results in increased expression of HSD11B2 mRNA] (PMID 31927052)
- RXRA protein affects the reaction [Bexarotene results in increased expression of HSD11B2 protein] (PMID 31927052)
- Bexarotene inhibits the reaction [[Ascorbic Acid co-treated with beta-glycerophosphoric acid co-treated with Dexamethasone co-treated with INS protein] results in increased expression of SP7 mRNA] (PMID 25932594)
- Bexarotene promotes the reaction [[Ascorbic Acid co-treated with beta-glycerophosphoric acid co-treated with Dexamethasone co-treated with INS protein] results in increased expression of NR1H3 mRNA] (PMID 25932594)
- Bexarotene promotes the reaction [[Ascorbic Acid co-treated with beta-glycerophosphoric acid co-treated with Dexamethasone co-treated with INS protein] results in increased expression of SREBF1 mRNA] (PMID 25932594)
- [Bexarotene co-treated with GW 3965] results in decreased expression of MLXIPL mRNA (PMID 32123961)
- [Bexarotene co-treated with T0901317] results in decreased expression of MLXIPL mRNA (PMID 32123961)
- [Bexarotene co-treated with GW 3965] results in increased expression of NR0B2 mRNA (PMID 32123961)
- [Bexarotene co-treated with paxilline] results in increased expression of NR0B2 mRNA (PMID 32123961)
- [Bexarotene co-treated with T0901317] results in increased expression of NR0B2 mRNA (PMID 32123961)
- [Bexarotene co-treated with GW 3965] results in increased expression of NR1H3 mRNA (PMID 32123961)
- [Bexarotene co-treated with paxilline] results in increased expression of NR1H3 mRNA (PMID 32123961)
- [Bexarotene co-treated with T0901317] results in increased expression of NR1H3 mRNA (PMID 32123961)
- Bexarotene binds to and results in increased activity of NR1I3 protein alternative form (PMID 31312845)
- [Bexarotene co-treated with GW 3965] results in increased expression of NRIP1 mRNA (PMID 32123961)
- [Bexarotene co-treated with T0901317] results in increased expression of NRIP1 mRNA (PMID 32123961)
- Bexarotene binds to and results in decreased activity of PGR protein (PMID 25752796)
- Bexarotene promotes the reaction [Rosiglitazone results in increased expression of PIK3R1 mRNA] (PMID 10548525)
- CD2665 promotes the reaction [Bexarotene results in increased expression of RARB mRNA] (PMID 35483669)
- UVI 3003 inhibits the reaction [Bexarotene results in increased expression of RARB mRNA] (PMID 35483669)
- Bexarotene binds to and results in increased activity of RXRA protein (PMID 21218783)
- [Bexarotene co-treated with GW 3965] results in increased expression of SCD mRNA (PMID 32123961)
- [Bexarotene co-treated with T0901317] results in increased expression of SCD mRNA (PMID 32123961)
- [Bexarotene co-treated with Rosiglitazone] results in increased expression of SLC2A4 mRNA (PMID 10548525)
- [Bexarotene co-treated with GW 3965] results in increased expression of SREBF1 mRNA (PMID 32123961)
- [Bexarotene co-treated with paxilline] results in increased expression of SREBF1 mRNA (PMID 32123961)
- [Bexarotene co-treated with T0901317] results in increased expression of SREBF1 mRNA (PMID 32123961)
- Bexarotene binds to and results in decreased activity of THRA protein (PMID 25752796)
- Bexarotene results in increased phosphorylation of and results in increased activity of TP53 protein (PMID 19067706)
- Bexarotene promotes the reaction [Rosiglitazone results in increased expression of UCP2 mRNA] (PMID 10548525)

Effects on cell and tissue processes:
- Bexarotene results in increased apoptotic process, in T-Lymphocytes (PMID 15781672)
- Bexarotene affects cellular component organization, in Bone and Bones, Cell Line, Tumor (PMID 35483669)
- UVI 3003 inhibits the reaction [Bexarotene affects cellular component organization], in Bone and Bones, Cell Line, Tumor (PMID 35483669)
- Bexarotene affects lung epithelial cell differentiation, in Bronchi, Epithelial Cells, Cells, Cultured (PMID 8853895)
- Bexarotene inhibits the reaction [[Ascorbic Acid co-treated with beta-glycerophosphoric acid co-treated with Dexamethasone co-treated with INS protein] results in increased positive regulation of bone development], in Mesenchymal Stem Cells, Cells, Cultured (PMID 25932594)
- Bexarotene results in decreased positive regulation of DNA-binding transcription factor activity, in Bronchi, Epithelial Cells, Cells, Cultured (PMID 8853895)
- Bexarotene results in increased positive regulation of retinoic acid receptor signaling pathway, in Bronchi, Epithelial Cells, Cells, Cultured (PMID 8853895)
- [Bexarotene results in increased transcription coregulator activity] which results in increased positive regulation of retinoic acid receptor signaling pathway, in Bone and Bones, Cell Line, Tumor (PMID 35483669)
- Bexarotene results in increased transcription coregulator activity, in Bone and Bones, Cell Line, Tumor (PMID 35483669)
- Bexarotene affects triglyceride metabolic process, in Hepatocytes, Cell Line (PMID 32123961)
- [Bexarotene affects triglyceride metabolic process] which results in increased abundance of Triglycerides, in Hepatocytes, Cell Line (PMID 32123961)
- Bexarotene promotes the reaction [[GW 3965 affects triglyceride metabolic process] which results in increased abundance of Triglycerides], in Hepatocytes, Cell Line (PMID 32123961)
- Bexarotene promotes the reaction [[paxilline affects triglyceride metabolic process] which results in increased abundance of Triglycerides], in Hepatocytes, Cell Line (PMID 32123961)
- Bexarotene promotes the reaction [[T0901317 affects triglyceride metabolic process] which results in increased abundance of Triglycerides], in Hepatocytes, Cell Line (PMID 32123961)
- GW 3965 promotes the reaction [[Bexarotene affects triglyceride metabolic process] which results in increased abundance of Triglycerides], in Hepatocytes, Cell Line (PMID 32123961)
- paxilline promotes the reaction [[Bexarotene affects triglyceride metabolic process] which results in increased abundance of Triglycerides], in Hepatocytes, Cell Line (PMID 32123961)
- T0901317 promotes the reaction [[Bexarotene affects triglyceride metabolic process] which results in increased abundance of Triglycerides], in Hepatocytes, Cell Line (PMID 32123961)
